Pathway: coenzyme A biosynthesis
Organism: Saccharolobus solfataricus (strain ATCC 35092 / DSM 1617 / JCM 11322 / P2) (Sulfolobus solfataricus)

Class: Cofactor biosynthesis

Member: GTP-dependent dephospho-CoA kinase, gene SSO0416, UniProt Q980A1, EC 2.7.1.237
  3'-dephospho-CoA + GTP = GDP + CoA + H(+) [RHEA:61156]
  Function: Catalyzes the GTP-dependent phosphorylation of the 3'-hydroxyl group of dephosphocoenzyme A to form coenzyme A (CoA).
  Evidence for the pathway: by sequence model
Member: 3-methyl-2-oxobutanoate hydroxymethyltransferase, gene panB (SSO2400), UniProt Q97W44, EC 2.1.2.11
  (6R)-5,10-methylene-5,6,7,8-tetrahydrofolate + 3-methyl-2-oxobutanoate + H2O = 2-dehydropantoate + (6S)-5,6,7,8-tetrahydrofolate [RHEA:11824]
  Cofactors: Mg(2+)
  Location: Cytoplasm
  Function: Catalyzes the reversible reaction in which hydroxymethyl group from 5,10-methylenetetrahydrofolate is transferred onto alpha-ketoisovalerate to form ketopantoate.
  Evidence for the pathway: by sequence model
